Mtch2: innate immunity interactions
Curated in InnateDB. Organism: Mus musculus.

- Complex of 291 interactors (physical association; G3bp1 rna, Mug1 rna, Sepsecs rna, Kif24 rna, Rtn3 rna, Tmem210 rna, Bpifb5 rna, Bcas1 rna, Mamld1 rna, 4933411K16Rik rna, Mfge8 rna, Tead3 rna, Cope rna, P4htm rna, Dnttip1 rna, Rab11fip2 rna, Dnajc10 rna, Src rna, Fbxo28 rna, Fstl4 rna, Mrpl15 rna, Zc3h10 rna, Mob3b rna, Mt4 rna, Bdkrb1 rna, Hmox1 rna, 6030452D12Rik rna, Ubr3 rna, Ikbke rna, Ctnna1 rna, Dcaf7 rna, Kndc1 rna, Camk1g rna, Dcaf5 rna, Hira rna, Ranbp2 rna, Kpnb1 rna, Mink1 rna, BC025446 rna, 1700019G17Rik rna, Ddx17 rna, Taar9 rna, Pgf rna, Mapk8ip2 rna, Rps2 rna, Slc25a4 rna, Chid1 rna, Slc25a1 rna, Pycrl rna, Tmprss3 rna, Gm6460 rna, Draxin rna, Tnxb rna, Fus rna, Rangap1 rna, Stk17b rna, Gtpbp6 rna, Fgfr4 rna, Miox rna, 2310061C15Rik rna, Tnrc6c rna, Nlrc5 rna, Epn1 rna, Dlst rna, Neu1 rna, Asb13 rna, Rere rna, Luc7l2 rna, Srsf1 rna, Ccnc rna, Ebf4 rna, Chd4 rna, Mknk2 rna, Hadh rna, Scarf2 rna, 2310036O22Rik rna, Acsf2 rna, Cxcr4 rna, Ddi2 rna, Mtch2 rna, Zfp692 rna, Ifngr2 rna, March6 rna, Rundc3a rna, Snhg3 rna, Kpna2 rna, Sox15 rna, BC005537 rna, Hdac10 rna, Pcsk7 rna, Npm3 rna, Pfkl rna, Gabarap rna, Serpina10 rna, Ddx51 rna, Sdk2 rna, Csnk1g2 rna, Pi4ka rna, Rnf115 rna, Sumo3 rna, Gnpat rna, Masp2 rna, Tbrg4 rna, Vamp2 rna, Sdf2l1 rna, Alg9 rna, Cth rna, Parvg rna, Tssk5 rna, Sh3rf1 rna, Zranb2 rna, Sec24c rna, Recql5 rna, Psmd6 rna, Parl rna, Rsl24d1 rna, Rnf5 rna, Mdn1 rna, Rab4b rna, Rexo1 rna, Thumpd3 rna, Atp13a2 rna, Pou2af1 rna, Timm23 rna, Chd3 rna, Tmbim6 rna, Ifrd2 rna, Srsf5 rna, Gnas rna, Smg5 rna, Hnrnpab rna, Mal rna, Pex19 rna, Srpr rna, Rnf4 rna, Olfr1163 rna, Traf2 rna, Bap1 rna, Aspa rna, Shisa5 rna, Acaca rna, Ddx50 rna, Olfr684 rna, Rbx1 rna, Coq6 rna, Dtnb rna, Eif4g1 rna, Morc2a rna, Opn5 rna, Anapc2 rna, Lrrc33 rna, Rabggtb rna, Pdia6 rna, Tcf3 rna, Glt8d1 rna, Wdr61 rna, Inhbb rna, Adnp2 rna, Ilf3 rna, Ubp1 rna, Ranbp3 rna, R3hdm1 rna, Mcm7 rna, Xrn2 rna, Hiat1 rna, Mcm4 rna, Pa2g4 rna, P2rx4 rna, Dand5 rna, Slc29a1 rna, Elovl1 rna, Ccna2 rna, Rbm38 rna, Dtymk rna, Appbp2 rna, ORF61 rna, Mef2d rna, Mkrn1 rna, Tkt rna, Ddx49 rna, Dgkz rna, Amy1 rna, Nat10 rna, Ankzf1 rna, Cabin1 rna, Ptp4a2 rna, Lactb2 rna, Pml rna, Imp3 rna, Polr2d rna, Bst2 rna, Emd rna, 2010204K13Rik rna, D4Wsu53e rna, Lrrc71 rna, Rcl1 rna, Arhgap23 rna, Ahcy rna, Bhlhe40 rna, Cyb5r1 rna, Bag3 rna, Ivns1abp rna, Lphn1 rna, Ak2 rna, Spcs3 rna, Tug1 rna, Nedd8 rna, B4galt1 rna, Pitpnm2 rna, 2410001C21Rik rna, Actc1 rna, Rasal1 rna, Rnf123 rna, TDPOZ1 rna, 1300001I01Rik rna, Xrcc6bp1 rna, Rer1 rna, Cyb5b rna, Pcnp rna, Stmn1 rna, Nup62 rna, Gna11 rna, Ncapd2 rna, Dpp7 rna, Vipas39 rna, Arfgap1 rna, Cd72 rna, Mll2 rna, Klhdc2 rna, Mll3 rna, Rmnd1 rna, 2810008D09Rik rna, Wdr77 rna, Slc35c2 rna, Tlk2 rna, Pdcd6 rna, Irf3 rna, Rgl2 rna, Rrnad1 rna, Clk1 rna, BC005624 rna, Zcchc17 rna, Fermt3 rna, Dync1li1 rna, Ing4 rna, Ace rna, Mettl22 rna, Tef rna, Dnaja3 rna, Pafah1b3 rna, Pdcd11 rna, Atp2a1 rna, Sall1 rna, Ctsa rna, Atg4d rna, Rbm6 rna, Slc25a12 rna, Psmb7 rna, Dctn2 rna, Ino80 rna, Chtop rna, Fbxl3 rna, Bmi1 rna, Csnk1d rna, Arl1 rna, Clcn4-2 rna, Tuba3a rna, Oxct1 rna, Trim25 rna, Tbc1d23 rna, Pnp rna, Mbtd1 rna, Trim11 rna, Akt3 rna, Kif1c rna, Prpsap1 rna, Smap2 rna, Larp1 rna, Olfr456 rna, Supt4h1 rna, Spata2 rna, Uhrf1bp1l rna, Sae1 rna). rna immunoprecipitation, B cell, spleen, PMID 23553835
- Eed interacts with Mtch2 (physical association). coimmunoprecipitation, stem cell, embryo, PMID 24457600; affinity chromatography technology, PMID 24457600